Organism: Opitutus terrae (strain DSM 11246 / JCM 15787 / PB90-1)

Sub-pathway: malonyl-CoA from acetyl-CoA
Step 1 of 1: Acetyl-coenzyme A carboxylase carboxyl transferase subunit beta, gene accD (Oter_3526), UniProt B1ZVD6, EC 2.1.3.15
  N(6)-carboxybiotinyl-L-lysyl-[protein] + acetyl-CoA = N(6)-biotinyl-L-lysyl-[protein] + malonyl-CoA [RHEA:54728]
  Location: Cytoplasm
  Function: Component of the acetyl coenzyme A carboxylase (ACC) complex. Biotin carboxylase (BC) catalyzes the carboxylation of biotin on its carrier protein (BCCP) and then the CO(2) group is transferred by the transcarboxylase to acetyl-CoA to form malonyl-CoA.
  Evidence for the pathway: by sequence model

Pathway: malonyl-CoA biosynthesis (lipid metabolism) in Opitutus terrae (strain DSM 11246 / JCM 15787 / PB90-1).
